Organism: Escherichia coli K-12

Subunits
Putative aliphatic sulfonates-binding protein (ssuA, UniProt P75853). Involved in sulfur compound metabolic process. Part of a binding-protein-dependent transport system for aliphatic sulfonates. Putative binding protein.
Putative aliphatic sulfonates transport permease protein ssuC (ssuC, UniProt P75851), 2 copies. Involved in transporter activity. Part of a binding-protein-dependent transport system for aliphatic sulfonates. Probably responsible for the translocation of the substrate across the membrane.
Aliphatic sulfonates import ATP-binding protein SsuB (ssuB, UniProt P0AAI1), 2 copies, EC 3.6.3.-. Involved in nucleotide binding. Part of the ABC transporter complex SsuABC involved in aliphatic sulfonates import. Responsible for energy coupling to the transport system (Probable).

Transport
alkylsulfonate: Periplasmic Space => Cytosol; transporter in Inner Membrane
Alkyl Sulfate [Periplasmic Space] + Adenosine triphosphate [Cytosol] + Water [Cytosol] => Adenosine diphosphate [Cytosol] + Phosphate [Cytosol] + Hydrogen Ion [Cytosol] + Alkyl Sulfate [Cytosol]; enzyme in Inner Membrane
Adenosine triphosphate [Cytosol] + Water [Cytosol] + 1-butanesulfonate [Periplasmic Space] => Adenosine diphosphate [Cytosol] + Phosphate [Cytosol] + Hydrogen Ion [Cytosol] + 1-butanesulfonate [Cytosol]; enzyme in Inner Membrane
Adenosine triphosphate [Cytosol] + Water [Cytosol] + 3-(N-morpholino)propanesulfonate [Periplasmic Space] => Phosphate [Cytosol] + Hydrogen Ion [Cytosol] + Adenosine diphosphate [Cytosol] + 3-(N-morpholino)propanesulfonate [Cytosol]; enzyme in Inner Membrane
Adenosine triphosphate [Periplasmic Space] + Water [Cytosol] +  ethanesulfonate [Cytosol] => Hydrogen Ion [Cytosol] + Phosphate [Cytosol] + Adenosine diphosphate [Cytosol] +  ethanesulfonate [Cytosol]; enzyme in Inner Membrane
Adenosine triphosphate [Cytosol] + Water [Cytosol] +  isethionate [Periplasmic Space] => Adenosine diphosphate [Cytosol] + Hydrogen Ion [Cytosol] + Phosphate [Cytosol] +  isethionate [Cytosol]; enzyme in Inner Membrane
Adenosine triphosphate [Cytosol] + Water [Cytosol] + methanesulfonate [Periplasmic Space] => Adenosine diphosphate [Cytosol] + Phosphate [Cytosol] + Hydrogen Ion [Cytosol] + methanesulfonate [Cytosol]; enzyme in Inner Membrane

Enzyme or complex: aliphatic sulfonate ABC transporter